Regulon: paaX regulon
Species: Escherichia coli K-12 MG1655
Database: CoryneRegNet 7
Regulator gene: b1399, DNA-binding transcriptional repressor PaaX

Repressed targets (14):
Operon starting at b1399
  - paaY (b1400), 2-hydroxycyclohepta-1,4,6-triene-1-carboxyl-CoA thioesterase: experimental (RegulonDB)
  - paaX (b1399), DNA-binding transcriptional repressor PaaX: site TGATTCATAAATCACAACAATAACAACAGACTGAAGCG, experimental (RegulonDB)
Operon starting at b1388
  - paaF (b1393), putative 2,3-dehydroadipyl-CoA hydratase: experimental (RegulonDB)
  - paaC (b1390), phenylacetyl-CoA 1,2-epoxidase, structural subunit: experimental (RegulonDB)
  - paaI (b1396), phenylacetyl-CoA thioesterase: experimental (RegulonDB)
  - paaE (b1392), phenylacetyl-CoA 1,2-epoxidase, reductase subunit: experimental (RegulonDB)
  - paaA (b1388), phenylacetyl-CoA 1,2-epoxidase, monooxygenase subunit: site TGATTCGTGTTTTTAATTAATTCACGAAAACTGGAATCG, experimental (RegulonDB)
  - paaB (b1389), phenylacetyl-CoA 1,2-epoxidase subunit B: experimental (RegulonDB)
  - paaJ (b1397), beta-ketoadipyl-CoA thiolase: experimental (RegulonDB)
  - paaG (b1394), putative ring 1,2-epoxyphenylacetyl-CoA isomerase (oxepin-CoA forming): experimental (RegulonDB)
  - paaD (b1391), phenylacetate degradation protein: experimental (RegulonDB)
  - paaK (b1398), phenylacetate-CoA ligase: experimental (RegulonDB)
  - paaH (b1395), 3-hydroxyadipyl-CoA dehydrogenase: experimental (RegulonDB)
- paaZ (b1387), fused 3-oxo-5,6-dehydrosuberyl-CoA semialdehyde dehydrogenase and oxepin-CoA hydrolase: site TGTTTCACATTTCTGTTGCTAATAGTTAAATCGCGAATCA, experimental (RegulonDB)
